SHROOM3 (shroom family member 3)
Signalling relations curated in SPIKE. Organism: Homo sapiens.

- Upstream: PAX6 activates (+) SHROOM3 by transcription regulation [Plageman 2010, PMID 20081189]
- Interacts with: SFN [PMID 15778465]